# ZFAND6
Organism: Homo sapiens
Identifier: Q6FIF0
Protein name: AN1-type zinc finger protein 6

Regulation collected from pathway and interaction resources:
- PKN1 (Serine/threonine-protein kinase N1) acts on ZFAND6 [HPRD, PhosphoPoint; PMID 11054541]
- AR (Androgen receptor) regulates transcription of ZFAND6 [HTRIdb; PMID 20610535]
- FOXP3 (Forkhead box protein P3) regulates transcription of ZFAND6 [HTRIdb; PMID 20554955]
- Binding partners, no direction known: DNM2 [HPRD, SPIKE; PMID 16169070]; TRAF2 [HINT, HPRD, IntAct, Lit-BM-17, SPIKE; PMID 21810480, 30561431, 33961781, 16189514, 16713569]; UBC [HINT, InnateDB; PMID 19285159, 23314748, 28190767]

Intercellular roles and location: intracellular, transmembrane